Magnesium uptake/ efflux

Organism: Bacillus subtilis 168
Source: SubtiWiki functional category

Genes and their functions:
- citM (BSU_07610): uptake of citrate and magnesium
   product: Mg2+-citrate transporter
   localization: cell membrane (according to Swiss-Prot)
- mgtE (BSU_13300): magnesium uptake
   product: primary magnesium transporter
   effectors: activity is inhibited by high intracellular Mg2+ concentration [PMID 19798051]; binds c-di-AMP [PMID 31061098]
   localization: cell membrane (according to UniProt)
   essential: yes
- mpfA (BSU_09550): export of magnesium
   product: magnesium efflux pump
   localization: cell membrane (according to UniProt)
- yfjQ (BSU_08000): magnesium uptake
   product: minor magnesium transporter
- yhdT (BSU_09590): unknown
   localization: cell membrane (according to UniProt)
- yqhB (BSU_24750): protection against stress conditions
   localization: cell membrane (according to UniProt)
- yrkA (BSU_26610): unknown
   localization: cell membrane (according to UniProt)
- yugS (BSU_31300): unknown
   localization: cell membrane [PMID 30602489]

Parent categories: Cellular processes > Homeostasis > Metal ion homeostasis (K, Na, Ca, Mg)
